EC 3.4.22.B14: papain-like proteinase 1 (BRENDA)
Reaction: papain-like proteinase 1 is responsible for cleavages located at the N-terminus of the replicase polyprotein
Class: Hydrolases > Acting on peptide bonds (peptidases) > Cysteine endopeptidases
Synonyms: C16.001, first papain-like cysteine proteinase, mouse hepatitis virus papain-like proteinase 1, PL1-PRO, PL1pro, PLP-1, PLP1, PLP1 proteinase, PLpro, replicase polyprotein 1a

Teng, H.; Pinon, J.D.; Weiss, S.R. Expression of murine coronavirus recombinant papain-like proteinase: efficient cleavage is dependent on the lengths of both the substrate and the proteinase polypeptide (1999), J. Virol., 73, 2658-2666.
Organisms: Murine coronavirus, Murine coronavirus JHM
Protein: 1a (P0C6V1) (i.e. mouse hepatitis virus) [Murine coronavirus, Murine coronavirus JHM]
Natural substrates and products: ORF 1a polyprotein + H2O -> ? (cleavage in cis and in trans. PLP-1 cleavage activity appears to be optimal when both enzyme and substrate are present as part of polyproteins, as they are in the virus replication cycle) [Murine coronavirus, Murine coronavirus JHM]
Substrates and products: viral substrates translated from pSPDELTAMscN1S1, p28, p43 and p70, efficient cleavage requires a substrate greater than 69000 Da [Murine coronavirus, Murine coronavirus JHM]; ORF 1a polyprotein + H2O -> ? (cleavage in cis and in trans) [Murine coronavirus, Murine coronavirus JHM]
Temperature optimum: 22 °C (reaction is significantly more efficient at 22°C than when carried out at 30°C) [Murine coronavirus]
Cloning: expression in Escherichia coli by using a T7 RNA polymerase promoter system or as a maltose-binding protein fusion protein. With both overexpression systems the recombinant PLP-1 exhibits trans cleavage activity. When PLP-1 is expressed as a polypeptide that includes additional viral sequences at the carboxyl terminus of the predicted PLP-1 domain, a fivefold increase in proteolytic activity is observed [Murine coronavirus]
Purification: recombinant enzyme [Murine coronavirus]

Teng, H.; Weiss, S.R. Further in vitro characterization of mouse hepatitis virus papain-like proteinase 1: cleavage sequence requirements within pp1a (2002), J. Neurovirol., 8, 143-149.
Organisms: Murine coronavirus, Murine coronavirus JHM
Protein: 1a (P0C6V1) (1a (P0C6V1): i.e. mouse hepatitis virus; 1a (P0C6V1): strain A59) [Murine coronavirus, Murine coronavirus JHM]
Natural substrates and products: the virus can regulate in vivo proteinase activity through self inactivation of PLP-1. The lack of p50 production in cells infected with the mouse hepatitis virus strain JHM may regulate PLP-1 activity differently from MHV-59 [Murine coronavirus, Murine coronavirus JHM]
Substrates and products: ORF 1a polyprotein + H2O -> ? [Murine coronavirus, Murine coronavirus JHM]

Bonilla, P.J.; Hughes, S.A.; Pinon, J.D.; Weiss, S.R. Characterization of the leader papain-like proteinase of MHV-A59: identification of a new in vitro cleavage site (1995), Virology, 209, 489-497.
Organisms: Murine coronavirus, Murine coronavirus JHM
Protein: 1a (P0C6V1) (1a (P0C6V1): i.e. mouse hepatitis virus; 1a (P0C6V1): strain A59) [Murine coronavirus, Murine coronavirus JHM]
Natural substrates and products: ORF 1a polyprotein + H2O -> ? (the enzyme is involved in processing of ORF 1a polyprotein into mature replicase-related polypeptides) [Murine coronavirus, Murine coronavirus JHM]
Substrates and products: ORF 1a polyprotein + H2O -> ? (cleavage sites are: Gly247-/-Val248 and Gly821-/-Val822. PLP-1 is responsible for the cleavage of the amino-terminal protein p28) [Murine coronavirus, Murine coronavirus JHM]

Kanjanahaluethai, A.; Baker, S.C. Coronavirus papain-like endopeptidases (2004), Handbook of Proteolytic Enzymes (Barrett, A. J. , Rawlings, N. D. , Woessner, J. F. , eds. )Academic Press, 2, 1265-1269.
Organisms: Murine hepatitis virus
Natural substrates and products: p28 -> ?; p65 -> ?
Inhibitors (-): E-64d (membrane-permeable do the irreversible cysteine proteinase inhibitor E-64 blocks cleavage of p65 in vivo); leupeptin (blocks the ability of PLP1 to cleave p28 in vitro but not in vivo due to permeability and toxicity issues); ZnCl2 (blocks the ability of PLP1 to cleave p28 in vitro but not in vivo due to permeability and toxicity issues)
Molecular weight: 28000 Da
Names used: first papain-like cysteine proteinase; PLP1

Harcourt, B.H.; Jukneliene, D.; Kanjanahaluethai, A.; Bechill, J.; Severson, K.M.; Smith, C.M.; Rota, P.A.; Baker, S.C. Identification of severe acute respiratory syndrome coronavirus replicase products and characterization of papain-like protease activity (2004), J. Virol., 78, 13600-13612.
Organisms: Severe acute respiratory syndrome-related coronavirus, Severe acute respiratory syndrome-related coronavirus Urbani
Protein: severe acute respiratory syndrome coronavirus, Urbani strain [Severe acute respiratory syndrome-related coronavirus, Severe acute respiratory syndrome-related coronavirus Urbani]
Substrates and products: ORF 1a polyprotein + H2O -> nsp1 + nsp2 + nsp3 (SARS coronavirus replicase polyproteins pp1a and pp1ab are predicted to be processed into 16 nonstructural proteins, NSP2-3 intermediate identified; product: identified products) [Severe acute respiratory syndrome-related coronavirus, Severe acute respiratory syndrome-related coronavirus Urbani]
Cloning: cloned into plasmids under T7 promoter control and cotransfected into HeLa-MHVR cells infected with recombinant vaccinia virus [Severe acute respiratory syndrome-related coronavirus]
Names used: PLpro [Severe acute respiratory syndrome-related coronavirus]

Sulea, T.; Lindner, H.A.; Purisima, E.O.; M้nard, R. Binding site-based classification of coronaviral papain-like proteases (2006), Proteins Struct. Funct. Bioinform., 62, 760-775.
Organisms: bovine coronavirus, bovine coronavirus Ent, Human coronavirus 229E, infectious bronchitis virus, infectious bronchitis virus Beaudette, Murine hepatitis virus, Murine hepatitis virus A59, porcine epidemic diarrhea virus, Severe acute respiratory syndrome-related coronavirus, Transmissible gastroenteritis virus
Protein: rep (P0C6W7) [bovine coronavirus, bovine coronavirus Ent]; rep (P0C6X1) [Human coronavirus 229E]; 1a (P0C6V3) [infectious bronchitis virus, infectious bronchitis virus Beaudette]; 1a (P0C6V0) [Murine hepatitis virus, Murine hepatitis virus A59]; rep (P0C6Y4) [porcine epidemic diarrhea virus]; rep (P0C6X7) (severe acute respiratory syndrome coronavirus, strain Tor2) [Severe acute respiratory syndrome-related coronavirus]; 1a (P0C6V2) [Transmissible gastroenteritis virus]
Names used: PL1pro [Transmissible gastroenteritis virus, Severe acute respiratory syndrome-related coronavirus, bovine coronavirus, Murine hepatitis virus, porcine epidemic diarrhea virus, infectious bronchitis virus, Human coronavirus 229E]

Graham, R.L.; Denison, M.R. Replication of murine hepatitis virus is regulated by papain-like proteinase 1 processing of nonstructural proteins 1, 2, and 3 (2006), J. Virol., 80, 11610-11620.
Organisms: Murine hepatitis virus
Substrates and products: interactions of PLP1 with CS1 and CS2 are critical for protein processing and suggest that the interactions play specific roles in regulation of the functions of nsp1, 2, and 3 in viral RNA synthesis
Names used: PLP1 proteinase

Ghosh, A.K.; Takayama, J.; Aubin, Y.; Ratia, K.; Chaudhuri, R.; Baez, Y.; Sleeman, K.; Coughlin, M.; Nichols, D.B.; Mulhearn, D.C.; Prabhakar, B.S.; Baker, S.C.; Johnson, M.E.; Mesecar, A.D. Structure-based design, synthesis, and biological evaluation of a series of novel and reversible inhibitors for the severe acute respiratory syndrome-coronavirus papain-like protease (2009), J. Med. Chem., 52, 5228-5240.
Organisms: Severe acute respiratory syndrome-related coronavirus
Substrates and products: L-Arg-L-Leu-L-Arg-Gly-Gly-7-amido-4-methylcoumarin + H2O -> L-Arg-L-Leu-L-Arg-Gly-Gly + 7-amino-4-methylcoumarin
Inhibitors (-): 2,6-dimethyl-N-[(R)-1-(2-naphthyl)ethyl]benzamide; 2,N-dimethyl-N-[(R)-1-(2-naphthyl)ethyl]benzamide; 2-methoxy-N-[(R)-1-(2-naphthyl)ethyl]benzamide; 2-methoxymethyl-5-nitrobenzoic acid methyl ester; 2-methyl-N-[(R)-1-(1-naphthyl)ethyl]benzamide; 2-methyl-N-[1-(naphthalen-2-yl)ethyl]benzamide; 3-methoxy-N-[(R)-1-(2-naphthyl)ethyl]benzamide; 3-methyl-N-[(R)-1-(2-naphthyl)ethyl]benzamide; 4-amino-N-[(R)-1-(1-naphthyl)ethyl]benzamide; 4-amino-N-[(R)-1-(2-naphthyl)ethyl]benzamide; 4-methoxy-N-[(R)-1-(2-naphthyl)ethyl]benzamide; 4-methyl-N-[(R)-1-(2-naphthyl)ethyl]benzamide; 5-amino-2-methoxymethyl-N-[1-methyl-1-(1-naphthyl)ethyl]benzamide; 5-amino-2-methyl-N-[(R)-1-(1-naphthyl)ethyl]benzamide; 5-amino-2-methyl-N-[1-methyl-1-(1-naphthyl)ethyl]benzamide; 5-cyano-2-methyl-N-[1-methyl-1-(1-naphthyl)ethyl]benzamide; 5-iodo-2-methyl-N-[1-methyl-1-(1-naphthyl)ethyl]benzamide; 5-methylamino-2-methyl-N-[(R)-1-(1-naphthyl)ethyl]benzamide; 5-N-acetylamino-2-methyl-N-[(R)-1-(1-naphthyl)ethyl]benzamide; 5-N-tert-butoxycarbonylmethylamino-2-methyl-N'-[(R)-1-(1-naphthyl)ethyl]benzamide; not inhibited by 2-hydroxy-N-[(R)-1-(2-naphthyl)ethyl]benzamide, 4-N'-tert-butoxycarbonylamino-N-[(R)-1-(2-naphthyl)ethyl]-benzamide, 2-methyl-N-[1-(2-naphthyl)propyl]benzamide, and 2-methyl-N-[1-(2-naphthyl)benzyl]benzamide; N-methyl-5-methylamino-2-methyl-N'-[(R)-1-(1-naphthyl)ethyl]benzamide
IC50: 0.00046 mM for 5-methylamino-2-methyl-N-[(R)-1-(1-naphthyl)ethyl]benzamide (in 50 mM HEPES, pH 7.5); 0.00056 mM for 5-amino-2-methyl-N-[(R)-1-(1-naphthyl)ethyl]benzamide (in 50 mM HEPES, pH 7.5); 0.00056 mM for 5-amino-2-methyl-N-[1-methyl-1-(1-naphthyl)ethyl]benzamide (in 50 mM HEPES, pH 7.5); 0.0013 mM for N-methyl-5-methylamino-2-methyl-N'-[(R)-1-(1-naphthyl)ethyl]benzamide (in 50 mM HEPES, pH 7.5); 0.0014 mM for 2-methoxymethyl-5-nitrobenzoic acid methyl ester (in 50 mM HEPES, pH 7.5); 0.0023 mM for 2-methyl-N-[(R)-1-(1-naphthyl)ethyl]benzamide (in 50 mM HEPES, pH 7.5); 0.00264 mM for 5-N-acetylamino-2-methyl-N-[(R)-1-(1-naphthyl)ethyl]benzamide (in 50 mM HEPES, pH 7.5); 0.0027 mM for 5-iodo-2-methyl-N-[1-methyl-1-(1-naphthyl)ethyl]benzamide (in 50 mM HEPES, pH 7.5); 0.0048 mM for 5-N-tert-butoxycarbonylmethylamino-2-methyl-N'-[(R)-1-(1-naphthyl)ethyl]benzamide (in 50 mM HEPES, pH 7.5); 0.0052 mM for 5-amino-2-methoxymethyl-N-[1-methyl-1-(1-naphthyl)ethyl]benzamide (in 50 mM HEPES, pH 7.5); 0.0087 mM for 2-methyl-N-[1-(naphthalen-2-yl)ethyl]benzamide (in 50 mM HEPES, pH 7.5); 0.0111 mM for 5-cyano-2-methyl-N-[1-methyl-1-(1-naphthyl)ethyl]benzamide (in 50 mM HEPES, pH 7.5); 0.0121 mM for 2,6-dimethyl-N-[(R)-1-(2-naphthyl)ethyl]benzamide (in 50 mM HEPES, pH 7.5); 0.0135 mM for 3-methoxy-N-[(R)-1-(2-naphthyl)ethyl]benzamide (in 50 mM HEPES, pH 7.5); 0.0148 mM for 3-methyl-N-[(R)-1-(2-naphthyl)ethyl]benzamide (in 50 mM HEPES, pH 7.5); 0.0226 mM for 2,N-dimethyl-N-[(R)-1-(2-naphthyl)ethyl]benzamide (in 50 mM HEPES, pH 7.5); 0.0248 mM for 4-amino-N-[(R)-1-(1-naphthyl)ethyl]benzamide (in 50 mM HEPES, pH 7.5); 0.0291 mM for 4-methyl-N-[(R)-1-(2-naphthyl)ethyl]benzamide (in 50 mM HEPES, pH 7.5); 0.0461 mM for 4-amino-N-[(R)-1-(2-naphthyl)ethyl]benzamide (in 50 mM HEPES, pH 7.5); 0.09 mM for 2-methoxy-N-[(R)-1-(2-naphthyl)ethyl]benzamide (in 50 mM HEPES, pH 7.5); 0.149 mM for 4-methoxy-N-[(R)-1-(2-naphthyl)ethyl]benzamide (in 50 mM HEPES, pH 7.5)
Cloning: expressed in Escherichia coli
Names used: PLpro

Wojdyla, J.A.; Manolaridis, I.; van Kasteren, P.B.; Kikkert, M.; Snijder, E.J.; Gorbalenya, A.E.; Tucker, P.A. Papain-like protease 1 from transmissible gastroenteritis virus: Crystal structure and enzymatic activity toward viral and cellular substrates (2010), J. Virol., 84, 10063-10073.
Organisms: Transmissible gastroenteritis virus, Transmissible gastroenteritis virus Purdue
Protein: 1a (P0C6V2) (46-MAD) [Transmissible gastroenteritis virus, Transmissible gastroenteritis virus Purdue]
Substrates and products: 4-[[4-(dimethylamino)phenyl]azo]benzoic acid-MYNKMGGGDKTVSF-(5-[(2-aminoethyl)amino]naphthalene-1-sulfonic acid) amide + H2O -> ? [Transmissible gastroenteritis virus, Transmissible gastroenteritis virus Purdue]; PL1pro cleaves a peptide mimicking the cognate nsp2-nsp3 cleavage site, has deubiquitinating activity in an in vitro cleavage assay and displays a slight preference for Lys48-linked polyubiquitin chains over Lys63-linked ones [Transmissible gastroenteritis virus, Transmissible gastroenteritis virus Purdue]; ORF 1a polyprotein + H2O -> ? [Transmissible gastroenteritis virus, Transmissible gastroenteritis virus Purdue]; ubiquitin-7-amido-4-methylcoumarin + H2O -> ubiquitin + 7-amino-4-methylcoumarin [Transmissible gastroenteritis virus, Transmissible gastroenteritis virus Purdue]
Crystal structure: hanging drop vapor diffusion method, using 0.1-0.18 M (NH4)2SO4, 0.1 M MES (pH 6.5), and 30% (w/v) PEG 5000, at 19°C [Transmissible gastroenteritis virus]
Cloning: expressed in Escherichia coli Rosetta (DE3)pLysS cells [Transmissible gastroenteritis virus]
Purification: Ni-NTA column chromatography and Superdex 75 gel filtration [Transmissible gastroenteritis virus]
Names used: PL1pro [Transmissible gastroenteritis virus]; replicase polyprotein 1a [Transmissible gastroenteritis virus]

Gadlage, M.J.; Denison, M.R. Exchange of the coronavirus replicase polyprotein cleavage sites alters protease specificity and processing (2010), J. Virol., 84, 6894-6898.
Organisms: Murine hepatitis virus
Substrates and products: coronavirus nonstructural protein 1 + H2O -> ?; coronavirus nonstructural protein 2 + H2O -> ?; coronavirus nonstructural protein 3 + H2O -> ?
Names used: PLP1

Bekes, M.; Rut, W.; Kasperkiewicz, P.; Mulder, M.; Ovaa, H.; Drag, M.; Lima, C.; Huang, T. SARS hCoV papain-like protease is a unique Lys48 linkage-specific di-distributive deubiquitinating enzyme (2015), Biochem. J., 468, 215-226 .
Organisms: Middle East respiratory syndrome-related coronavirus, Severe acute respiratory syndrome-related coronavirus
Protein: human, i.e. SARS-CoV [Severe acute respiratory syndrome-related coronavirus]
Substrates and products: ISG15-7-amido-4-methylcoumarin + H2O -> ISG15 + 7-amino-4-methylcoumarin [Severe acute respiratory syndrome-related coronavirus, Middle East respiratory syndrome-related coronavirus]; enzyme is able to cleave ubiquitin mutant L73P in K6-, K11-, K48- and K63-linked di-ubiquitin chains. Cleavage rates with MERS PLpro are nearly identical against ubiquitin chains of various lengths [Middle East respiratory syndrome-related coronavirus]; MERS PLpro has an absolute requirement for Gly in the P2 position, but can accommodate a wide variety of hydrophobic amino acids in both the P3 and P4 positions. The most preferred amino acid in P3 is Leu, followed by Arg, Lys and hydrophobic residues. The most preferred amino acid in P4 is also Leu, followed by mostly hydrophobic residues [Middle East respiratory syndrome-related coronavirus]; SARS PLpro recognizes a K48-linked tri-Ub as a minimal unit for ubiquitin chain processing [Severe acute respiratory syndrome-related coronavirus]; tetra-ubiquitin + H2O -> 2 di-ubiquitin [Severe acute respiratory syndrome-related coronavirus]; ubiquitin-7-amido-4-methylcoumarin + H2O -> ubiquitin + 7-amino-4-methylcoumarin [Severe acute respiratory syndrome-related coronavirus, Middle East respiratory syndrome-related coronavirus]
Function: physiological function (MERS PLpro is both a deubiquitinating and a deISGylating enzyme (ISG15 i.e. ubiquitin-like modifier interferon stimulated gene 15). MERS PLpro shows broad linkage specificity for the cleavage of polyUb chains and cleaves polyUb chains one ubiquitin at a time. Comparison with SARS PLpro) [Middle East respiratory syndrome-related coronavirus]; physiological function (SARS PLpro prefers to cleave Lys48-linked polyUb chains and needs a di-Ub moiety as a minimal recognition element. Comaprison with MERS PLpro enzyme) [Severe acute respiratory syndrome-related coronavirus]

Hu, X.; Tian, J.; Kang, H.; Guo, D.; Liu, J.; Liu, D.; Jiang, Q.; Li, Z.; Qu, J.; Qu, L. Transmissible gastroenteritis virus papain-like protease 1 antagonizes production of interferon-beta through its deubiquitinase activity (2017), BioMed Res. Int., 2017, 7089091 .
Organisms: Transmissible gastroenteritis virus
Substrates and products: ubiquitinated RIG-I + H2O -> ubiquitin + RIG-I (substrate is a key fegulator in the IFN signaling pathway); ubiquitinated STING + H2O -> ubiquitin + STINGI (substrate is a key fegulator in the IFN signaling pathway)
Function: physiological function (PL1 can suppress the IFN-beta expression and inhibit the nuclear translocation of interferon regulatory factor 3.The ability to antagonize IFN-beta production is dependent on the intact catalytic activity of PL1. PL1 exerts deubiquitinase activity which strongly inhibits the retinoic acid-induced gene I- and stimulator of interferon gene-dependent IFN expression)
Variants: C32A (mutant is unable to degrade ubiquitinated protein); D196A (mutant is unable to degrade ubiquitinated protein); H183A (mutant is unable to degrade ubiquitinated protein)
Names used: PL1

Kong, L.; Shaw, N.; Yan, L.; Lou, Z.; Rao, Z. Structural view and substrate specificity of papain-like protease from avian infectious bronchitis virus (2015), J. Biol. Chem., 290, 7160-7168 .
Organisms: infectious bronchitis virus, infectious bronchitis virus Beaudette
Protein: rep (P0C6Y1) [infectious bronchitis virus, infectious bronchitis virus Beaudette]
Substrates and products: KAGG-7-amido-4-methylcoumarin + H2O -> KAGG + 7-amino-4-methylcoumarin [infectious bronchitis virus, infectious bronchitis virus Beaudette]; KKAG-7-amido-4-methylcoumarin + H2O -> KKAG + 7-amino-4-methylcoumarin [infectious bronchitis virus, infectious bronchitis virus Beaudette]; LRGG-7-amido-4-methylcoumarin + H2O -> LRGG + 7-amino-4-methylcoumarin [infectious bronchitis virus, infectious bronchitis virus Beaudette]; Lys48-Ub4 + H2O -> ? [infectious bronchitis virus, infectious bronchitis virus Beaudette]; Lys63-Ub4 + H2O -> ? [infectious bronchitis virus]; PLpro can degrade Lys48- and Lys63-linked polyubiquitin chains to monoubiquitin but not linear polyubiquitin [infectious bronchitis virus, infectious bronchitis virus Beaudette]
kcat/KM: 0.67 mM-1 s-1 for KKAG-7-amido-4-methylcoumarin (pH 7.5, 25°C) [infectious bronchitis virus]; 3.23 mM-1 s-1 for KAGG-7-amido-4-methylcoumarin (pH 7.5, 25°C) [infectious bronchitis virus]
Crystal structure: to 2.15 A resolution. PLpro has a short blocking loop BL1-like loop. Access to a conserved catalytic triad consisting of Cys101, His264, and Asp275 is regulated by the flexible loop BL2 [infectious bronchitis virus]
Cloning: expression in Escherichia coli [infectious bronchitis virus]
Names used: PLpro [infectious bronchitis virus]

Daczkowski, C.M.; Dzimianski, J.V.; Clasman, J.R.; Goodwin, O.; Mesecar, A.D.; Pegan, S.D. Structural insights into the interaction of coronavirus papain-like proteases and interferon-stimulated gene product 15 from different species (2017), J. Mol. Biol., 429, 1661-1683 .
Organisms: Severe acute respiratory syndrome-related coronavirus
Protein: rep (P0C6X7) (human, i.e. SARS-CoV)
Substrates and products: proISG + H2O -> ? (i.e. proenzyme of interferon-stimulated gene product 15)
Function: physiological function (SARS-CoV and MERS-CoV PLpros are both capable of fully processing proISG15 from human, mouse, camel and bat within 60 minutes. SARS PLpro is also able to fully process proISG15 from sheep and shrew within that same time but it has little to no activity against jackfish proISG15)
Crystal structure: in complex with interferon-stimulated gene product 15 proteins from different species

Niemeyer, D.; Moesbauer, K.; Klein, E.; Sieberg, A.; Mettelman, R.; Mielech, A.; Dijkman, R.; Baker, S.; Drosten, C.; Mueller, M. The papain-like protease determines a virulence trait that varies among members of the SARS-coronavirus species (2018), PLoS Pathog., 14, e1007296 .
Organisms: SARS coronavirus FRA
Protein: isolated from Rhinolophus sp.
Function: physiological function (insertion of a bat SARS-CoV PLP into the SARS-CoV genome. The resulting virus replicates like SARS-CoV in Vero cells but is suppressed in IFN competent MA-104 (3.7fold), Calu-3 (2.6fold) and human airway epithelial cells (10.3fold). A protease-independent, anti-IFN function exists in SARS-CoV, but not in a SARS-related, bat-borne virus)

Li, S.; Wang, C.; Jou, Y.; Yang, T.; Huang, S.; Wan, L.; Lin, Y.; Lin, C. SARS coronavirus papain-like protease induces Egr-1-dependent up-regulation of TGF-beta via ROS/p38 MAPK/STAT3 pathway (2016), Sci. Rep., 6, 25754 .
Organisms: Severe acute respiratory syndrome-related coronavirus
Protein: rep (P0C6X7) (replicase polyprotein; human, i.e. SARS-CoV)
Function: physiological function (protease PLpro dose- and time-dependently up-regulates TGF-beta1 and vimentin in A-549 cellsThe TGF-beta1 promoter region between -175 to -60, the Egr-1 binding site, is responsible for TGF-beta1 promoter activation induced by PLpro. PLpro triggers nuclear translocation of Egr-1. In a mouse model with a direct pulmonary injection, PLpro stimulates macrophage infiltration into lung, up-regulating Egr-1, TSP-1, TGF-beta1 and vimentin expression in lung tissues)
Names used: PLpro